Curated chemical-gene interactions, Comparative Toxicogenomics Database
Organism: Rattus norvegicus

The compound results in increased expression of:
- Becn1 (PMID 25668154)

The compound affects the localization of protein:
- Cdh2 (PMID 23466501)

The compound results in decreased phosphorylation of protein:
- Gja1 (PMID 22813906)

The compound results in increased phosphorylation of protein:
- Prkca (PMID 22813906)

Interactions in context:
- the compound inhibits the reaction [CTNND1 protein binds to CDH2 protein] (PMID 23466501)
- Go 6976 inhibits the reaction [the compound affects the localization of CDH2 protein] (PMID 23466501)
- Go 6976 inhibits the reaction [the compound inhibits the reaction [CTNND1 protein binds to CDH2 protein]] (PMID 23466501)
- the compound affects the localization of and results in decreased phosphorylation of CTNND1 protein (PMID 23466501)
- Go 6976 inhibits the reaction [the compound affects the localization of and results in decreased phosphorylation of CTNND1 protein] (PMID 23466501)
- PRKCA mutant form inhibits the reaction [the compound affects the localization of and results in decreased phosphorylation of CTNND1 protein] (PMID 23466501)
- 1,2-bis(2-aminophenoxy)ethane N,N,N',N'-tetraacetic acid acetoxymethyl ester inhibits the reaction [the compound results in decreased phosphorylation of GJA1 protein] (PMID 22813906)
- PRKCA mutant form inhibits the reaction [the compound results in decreased phosphorylation of GJA1 protein] (PMID 22813906)
- 1,2-bis(2-aminophenoxy)ethane N,N,N',N'-tetraacetic acid acetoxymethyl ester inhibits the reaction [the compound results in increased phosphorylation of PRKCA protein] (PMID 22813906)
- the compound results in increased phosphorylation of and results in increased activity of PRKCA protein (PMID 23466501)
- PRKCA protein results in increased susceptibility to the compound (PMID 22813906)
- SULT1A1 protein results in increased metabolism of the compound (PMID 11301044)
- UGT2B1 protein results in increased glucuronidation of the compound (PMID 8302279)

Effects on cell and tissue processes:
- the compound results in increased apoptotic process, in Kidney Tubules, Proximal, Cell Line (PMID 25668154)
- the compound results in increased autophagy, in Kidney Tubules, Proximal, Cell Line (PMID 25668154)
- the compound results in decreased cell population proliferation, in Kidney Tubules, Proximal, Cell Line (PMID 25668154)

Compound: 4-cresol (MeSH C032538)
